Caption: Proposed glycyrrhizin biosynthetic pathway
Paper: Elicitation Enhanced the Yield of Glycyrrhizin and Antioxidant Activities in Hairy Root Cultures of Glycyrrhiza glabra L. Mrinalini Srivastava, et al. J Plant Growth Regul. 2019;38(2):373-384. PMC7088221, F3
Pathway figure: Proposed glycyrrhizin biosynthetic pathway
